Uhrf1: innate immunity interactions
Curated in InnateDB. Organism: Mus musculus.

Stat5a interacts with Uhrf1 (physical association; Uhrf1 dna). chromatin immunoprecipitation assay, T cell, spleen, PMID 24777532